# dimethylamine monooxygenase subunit C
KEGG ortholog K22344
Symbol: dmmC
EC: 1.14.13.238

[Functional classification]
* KEGG Orthology (KO) > Not Included in Pathway or Brite > Unclassified: metabolism > Enzymes with EC numbers
* Enzymes > 1. Oxidoreductases > 1.14  Acting on paired donors, with incorporation or reduction of molecular oxygen > 1.14.13  With NADH or NADPH as one donor, and incorporation of one atom of oxygen into the other donor > 1.14.13.238  dimethylamine monooxygenase

[References]
* Lidbury I et al. Identification of dimethylamine monooxygenase in marine bacteria reveals a metabolic bottleneck in the methylated amine degradation pathway. ISME J 11:1592-1601 (2017) doi:10.1038/ismej.2017.31
